Pathway figure: Model for the regulation of type 1 interferon signalling by filamin B
Paper: Filamin B: a scaffold for interferon signalling. Alan J Whitmarsh. EMBO Rep. 2009 Apr;10(4):349-351. PMC2672887, F1
Text mining of the figure suggests these Homo sapiens genes: RAC1, ISG15, IFNR

Caption: Model for the regulation of type 1 interferon signalling by filamin B. IFN-α binds to the IFNR and this induces the formation of a complex of filamin B bound to a specific JNK signalling module, Rac1–MEKK1–MKK4–JNK, at the plasma membrane. Filamin B and JNK can mediate IFN-α-induced apoptosis, potentially by upregulating the expression of pro-apoptotic genes such as TRAIL-R1. IFN-α stimulation of cells also leads to the expression of ISG15, in part mediated by the JAK–STAT pathway and possibly by JNK. ISG15 conjugates to filamin B and interferes with its binding to components of the JNK module, thereby downregulating JNK signalling and protecting cells from apoptosis. Cell fate might therefore be determined by the balance between non-modified and ISG15-modified forms of filamin B. IFN-α, interferon-α; IFNR, interferon receptor; ISG15, IFN-stimulated gene 15; JAK–STAT, Janus kinase–signal transducer and activator of transcription; JNK, c-Jun amino-terminal kinase; MEKK1, mitogen-activated extracellular-signal-regulated kinase kinase 1; MKK4, mitogen-activated protein kinase kinase 4; TRAIL-R1, tumour necrosis factor-related apoptosis-inducing ligand receptor 1.
